MNXR192850: EGF-domain serine xylosyltransferase

Reaction: UDP + a [protein with EGF-like domain]-3-O-(beta-D-xylosyl)-L-serine + H(+) = a [protein with EGF-like domain]-L-serine + UDP-alpha-D-xylose
Mass and charge balanced.
Compounds:
- UDP (MNXM1102128; chebi:58223), C9H11N2O12P2, charge -3, SMILES O=C1C=CN([C@@H]2O[C@H](COP(=O)([O-])OP(=O)([O-])[O-])[C@@H](O)[C@H]2O)C(=O)N1
- a [protein with EGF-like domain]-3-O-(beta-D-xylosyl)-L-serine (MNXM1134317; metacycM:EGF-Prot-Xyl-L-Serine), C8H13NO6*2, charge 0, SMILES [*]N[C@@H](CO[C@@H]1OC[C@@H](O)[C@H](O)[C@H]1O)C([*])=O
- H(+) (MNXM1; mnx:PROTON), H, charge 1, SMILES [H+]
- a [protein with EGF-like domain]-L-serine (MNXM1134315; metacycM:EGF-Domain-Protein-L-Serine), C3H5NO2*2, charge 0, SMILES [*]N[C@@H](CO)C([*])=O
- UDP-alpha-D-xylose (MNXM1363954; chebi:57632), C14H20N2O16P2, charge -2, SMILES O=C1C=CN([C@@H]2O[C@H](COP(=O)([O-])OP(=O)([O-])O[C@H]3OC[C@@H](O)[C@H](O)[C@H]3O)[C@@H](O)[C@H]2O)C(=O)N1
EC numbers: 2.4.2.63 (EGF-domain serine xylosyltransferase)

The same reaction in each source database:
- MetaCyc RXN-21076: UDP-alpha-D-xylose + a [protein with EGF-like domain]-L-serine => a [protein with EGF-like domain]-3-O-(beta-D-xylosyl)-L-serine + UDP + H+
